Reaction: H2O + Triacetin <-> Acetate + Diacetin (SABIO-RK)
MetaNetX Reaction: MNXR128739
Rhea Reaction: 48030

Alicyclobacillus acidocaldarius: carboxylesterase (EC 3.1.1.1), Q7SIG1. Source: Substrate specificity and kinetic properties of enzymes belonging to the hormone-sensitive lipase family: comparison with non-lipolytic and lipolytic carboxylesterases (PMID 16325466).
  H2O + Triacetin => Acetate + Diacetin; pH 7, 25 °C; kcat 945 s^-1, Km(Triacetin) 0.012 M
Archaeoglobus fulgidus: carboxylesterase (EC 3.1.1.1), AF_1716 (O28558). Source: Substrate specificity and kinetic properties of enzymes belonging to the hormone-sensitive lipase family: comparison with non-lipolytic and lipolytic carboxylesterases (PMID 16325466).
  Triacetin + H2O => Acetate + Diacetin; pH 7, 25 °C; Km(Triacetin) 0.01 M, kcat 40 s^-1
Aspergillus niger: carboxylesterase (EC 3.1.1.1), estA (Q6ED33). Source: Substrate specificity and kinetic properties of enzymes belonging to the hormone-sensitive lipase family: comparison with non-lipolytic and lipolytic carboxylesterases (PMID 16325466).
  Triacetin + H2O => Acetate + Diacetin; pH 7, 25 °C; Km(Triacetin) 0.015 M, kcat 265 s^-1
Bacillus subtilis: carboxylesterase (EC 3.1.1.1), lipA (O32129). Source: Substrate specificity and kinetic properties of enzymes belonging to the hormone-sensitive lipase family: comparison with non-lipolytic and lipolytic carboxylesterases (PMID 16325466).
  Triacetin + H2O => Acetate + Diacetin; pH 7, 25 °C; Km(Triacetin) 0.11 M, kcat 120 s^-1
Cavia porcellus: carboxylesterase (EC 3.1.1.1), PNLIPRP2 (P81139). Source: Substrate specificity and kinetic properties of enzymes belonging to the hormone-sensitive lipase family: comparison with non-lipolytic and lipolytic carboxylesterases (PMID 16325466).
  H2O + Triacetin => Diacetin + Acetate; tissue pancreas; pH 7, 25 °C; kcat 555 s^-1, Km(Triacetin) 0.12 M
Fusarium solani: carboxylesterase (EC 3.1.1.1). Source: Substrate specificity and kinetic properties of enzymes belonging to the hormone-sensitive lipase family: comparison with non-lipolytic and lipolytic carboxylesterases (PMID 16325466).
  Triacetin + H2O => Diacetin + Acetate; recombinant; pH 7, 25 °C; kcat 115 s^-1, Km(Triacetin) 0.07 M
Homo sapiens: carboxylesterase (EC 3.1.1.1), PNLIP (P16233). Source: Substrate specificity and kinetic properties of enzymes belonging to the hormone-sensitive lipase family: comparison with non-lipolytic and lipolytic carboxylesterases (PMID 16325466).
  Triacetin + H2O => Acetate + Diacetin; tissue pancreas; pH 7, 25 °C; kcat 8 s^-1, Km(Triacetin) 0.19 M
Rhizomucor miehei: carboxylesterase (EC 3.1.1.1), P19515. Source: Substrate specificity and kinetic properties of enzymes belonging to the hormone-sensitive lipase family: comparison with non-lipolytic and lipolytic carboxylesterases (PMID 16325466).
  H2O + Triacetin => Acetate + Diacetin; pH 7, 25 °C; Km(Triacetin) 0.21 M, kcat 10 s^-1
Sus scrofa: carboxylesterase (EC 3.1.1.1), Q29550. Source: Substrate specificity and kinetic properties of enzymes belonging to the hormone-sensitive lipase family: comparison with non-lipolytic and lipolytic carboxylesterases (PMID 16325466).
  H2O + Triacetin => Diacetin + Acetate; tissue liver; pH 7, 25 °C; kcat 60 s^-1, Km(Triacetin) 0.003 M